Organism: Centruroides suffusus
Specific function: Amphipathic peptide that shows antibacterial activity against E.coli (MIC=12.5 ug/ml) and S.aureus (MIC=12.5 ug/ml). Increases efficacy of antibiotics (ethambutol, pyrazinamide, isoniazid, rifampicin) when tested against S.aureus, probably by facilitating their incorporation into the bacteria. Has hemolytic activity against human erythrocytes (25 uM provokes 83% of hemolysis).
Domains: Antimicrobial_4 (PF08024)

Associated metabolites
Rifampicin

Gene Ontology
Biological process: hemolysis in other organism; defense response to bacterium
Cellular component: other organism cell membrane; membrane; extracellular region

References
PMID 23093034, PMID 24184590

Protein: Css54 (UniProt P0DL41, HMDBP14184); also called Non-disulfide-bridged peptide 3.2, NDBP-3.2